Type: phenotype
Organism: Homo sapiens

Curated causal relations that act on it:
- GATA3 (Trans-acting T-cell-specific transcription factor GATA-3) up-regulates the activity of [this phenotype] (indirect).
  Evidence (PMID 22267605; Mus musculus): Transcription factor GATA-3 is known to be vital for the development of T cells at multiple stages in the thymus and for Th2 differentiation in the peripheral organs

Regulated entity: T-lymphocyte_diff
Identifier: SIGNOR-PH112